Type: protein
Organism: Homo sapiens

Curated causal relations that act on it:
1. PRKACA (cAMP-dependent protein kinase catalytic subunit alpha) down-regulates the activity of [this protein] by phosphorylation at Ser431 (QRPYRREsEI).
  Evidence (PMID 11181181; Chlorocebus aethiops): Phosphorylation of the Kir2.2 C terminus by protein kinase A inhibited the association with SAP97.

Regulated entity: KCNJ12
Identifier: Q14500
Protein name: ATP-sensitive inward rectifier potassium channel 12